Possible Homo sapiens genes, matched automatically to the figure's text: CXCL11, CXCL10, CXCL13, CXCL5, CXCL6, CXCL8, NELFCD, CXCL2, CXCL1, PPBP, IL18, TH, CXCL3, CXCL14, PF4, CXCL12, CXCL9

Caption: Intrinsic pathway: cancer-associated inflammation. Intrinsic pathway is about the formation of cancer microenvironment. The inflammatory cancer microenvironment consists of cellular components and non-cellular components. When transformed or cancerous cells are established, immune responses are also started. Inflammasomes are activated through different mechanisms and release interleukin-1β (IL-1β) and interleukin-18 (IL-18) to initiate inflammation. Cancerous cells and stromal cells can release chemokines and lead to neutrophil infiltration. Neutrophils will in turn secret more proinflammatory cytokines including interleukins and interferons. B cells and antibodies are also observable. Regulatory T cells, TAMs, and MDSCs work together to enhance immunosuppression. The alteration of proinflammatory cytokines will lead to abnormal polarization of T helper cells. The imbalanced T helper cell population and cancer-related immune cells facilitate the cancer progression through angiogenesis, metastasis, and cancerous resistance against immune attacks. TAM, tumor-associated macrophage; MDSC, myeloid-derived suppressor cell; CTL, cytotoxic lymphocyte.
Paper: Inflammasomes in Inflammation-Induced Cancer. Chu Lin, et al. Front Immunol. 2017;8:271. PMC5350111, F3
Pathway figure: Intrinsic pathway: cancer-associated inflammation
